A KEGG ortholog group

## Functional classification
KEGG Orthology (KO) > Brite Hierarchies > Protein families: signaling and cellular processes > Domain-containing proteins not elsewhere classified
Domain-containing proteins not elsewhere classified > LIM domain-containing proteins > Other lim domain-containing proteins

Name of this ortholog: LIM and calponin homology domains-containing protein 1
KEGG ortholog K24422
Symbol: LIMCH1

## Genes in model organisms
Homo sapiens (human): LIMCH1
Mus musculus (house mouse): Limch1
Rattus norvegicus (rat): Limch1
Danio rerio (zebrafish): limch1b, limch1a

## Cross-references
GO: 0032034

## References
Lin YH et al. LIMCH1 regulates nonmuscle myosin-II activity and suppresses cell migration. Mol Biol Cell 28:1054-1065 (2017) PMID:28228547
